Enzyme: choriolysin L
EC 3.4.24.66
Class: Hydrolases > Acting on peptide bonds (peptidases) > Metalloendopeptidases
Also called: teleost hatching enzyme (component); low choriolytic enzyme (LCE)

[Reaction]
* Hydrolysis of the inner layer of fish egg envelope. Also hydrolysis of casein and small molecule substrates such as succinyl-Leu-Leu-Val-Tyr!7-(4-methyl)coumarylamide

[Comment]
* Known from the teleost fish Oryzias latipes (medaka). Efficient dissolution of the egg membrane requires concerted action with choriolysin H. A 24 kDa peptidase family M12 (astacin family)

[Orthologs]
* choriolysin L (LCE, K18542)

[History]
* EC 3.4.24.66 created 1995

[References]
* Yasumasu S et al. Medaka hatching enzyme consists of two kinds of proteases which act cooperatively. Zool Sci 5:191-195 (1988)
* Yasumasu S et al. Isolation and some properties of low choriolytic enzyme (LCE), a component of the hatching enzyme of the teleost, Oryzias latipes. J Biochem (Tokyo) 105:212-8 (1989) PMID:2656665
* Yasumasu S et al. Two constituent proteases of a teleostean hatching enzyme: concurrent syntheses and packaging in the same secretory granules in discrete arrangement. Dev Biol 149:349-56 (1992) PMID:1730389
* Yasumasu S et al. Isolation of cDNAs for LCE and HCE, two constituent proteases of the hatching enzyme of Oryzias latipes, and concurrent expression of their mRNAs during development. Dev Biol 153:250-8 (1992) PMID:1397682
